SL 327
Homo sapiens, Comparative Toxicogenomics Database, MeSH C424127

SL 327 results in increased expression of protein:
- AHR (PMID 15572374)

Interactions in context:
- SL 327 promotes the reaction [Tetrachlorodibenzodioxin affects the localization of AHR protein] (PMID 15572374)
